Reaction: 1-Docosahexenoylglyceroethanolamine (Delta 4, 7, 10, 13, 16, 19), Lpe (22:6) [side 1] + H(+) [side 2] + ADP [side 2] + phosphate [side 2] = 1-Docosahexenoylglyceroethanolamine (Delta 4, 7, 10, 13, 16, 19), Lpe (22:6) [side 2] + ATP [side 2] + H2O [side 2]
Mass and charge balanced. Transport between compartments.
Compounds:
- 1-Docosahexenoylglyceroethanolamine (Delta 4, 7, 10, 13, 16, 19), Lpe (22:6) (MNXM1093909; biggM:pe226_hs)
- H(+) (MNXM1; mnx:PROTON), H, charge 1, SMILES [H+]
- ADP (MNXM40333; chebi:456216), C10H12N5O10P2, charge -3, SMILES NC1=NC=NC2=C1N=CN2[C@@H]1O[C@H](COP(=O)([O-])OP(=O)([O-])[O-])[C@@H](O)[C@H]1O
- phosphate (MNXM9; chebi:43474), HO4P, charge -2, SMILES [H]OP(=O)([O-])[O-]
- ATP (MNXM3; chebi:30616), C10H12N5O13P3, charge -4, SMILES NC1=NC=NC2=C1N=CN2[C@@H]1O[C@H](COP(=O)([O-])OP(=O)([O-])OP(=O)([O-])[O-])[C@@H](O)[C@H]1O
- H2O (WATER; mnx:WATER), H2O, charge 0, SMILES [H]O[H]

The same reaction in each source database:
- BiGG: ADP C10H12N5O10P2 [cytosol] + H+ [cytosol] + Phosphate [cytosol] + 1-Docosahexenoylglyceroethanolamine (Delta 4, 7, 10, 13, 16, 19), Lpe (22:6) [extracellular] = ATP C10H12N5O13P3 [cytosol] + H2O H2O [cytosol] + 1-Docosahexenoylglyceroethanolamine (Delta 4, 7, 10, 13, 16, 19), Lpe (22:6) [cytosol]

Names: Transport of 1-Docosahexenoylglyceroethanolamine (Delta 4, 7, 10, 13, 16, 19), Lpe (22:6)

Source identifiers: BiGG PE226_HSABCt
MetaNetX MNXR160487
